# 1-deoxy-D-xylulose 5-phosphate reductoisomerase (gene DXR, UniProt Q8A684, HMDBP12233); also called DXP reductoisomerase, 1-deoxyxylulose-5-phosphate reductoisomerase, 2-C-methyl-D-erythritol 4-phosphate synthase

Organism: Bacteroides thetaiotaomicron VPI-5482
EC: 1.1.1.267
Specific function: Catalyzes the NADP-dependent rearrangement and reduction of 1-deoxy-D-xylulose-5-phosphate (DXP) to 2-C-methyl-D-erythritol 4-phosphate (MEP).
Domains: DXP_redisom_C (PF08436), DXP_reductoisom (PF02670), DXPR_C (PF13288)

## Associated metabolites
2-C-Methyl-D-erythritol

## Pathways
Biosynthesis of secondary metabolites (map01110); isopentenyl diphosphate biosynthesis via DXP pathway; Terpenoid backbone biosynthesis (map00900)

## Gene Ontology
Biological process: isopentenyl diphosphate biosynthetic process, methylerythritol 4-phosphate pathway involved in terpenoid biosynthetic process
Molecular function: manganese ion binding; NADPH binding; 1-deoxy-D-xylulose-5-phosphate reductoisomerase activity

## References
PMID 12663928